EC 2.7.1.71: shikimate kinase (BRENDA) (part 4 of 4)
Reaction: ATP + shikimate = ADP + 3-phosphoshikimate

Crystal structure:
- crystal structure of the enzyme complexed with MgADP and shikimic acid, determined at 2.3 A resolution, hanging-drop vapor-diffusion method; Mycobacterium tuberculosis [Pereira 2004b]
- crystal structure of the enzyme in complex with MgADP- determined at 1.8 A resolution; Mycobacterium tuberculosis [Gu 2002]
- hanging drop vapour diffusion method; Mycobacterium tuberculosis [Pereira 2007]
- hanging drop vapour diffusion method using containing 0.2 M lithium sulfate, 30% (wt/vol) PEG 8000, and 0.1 M sodium acetate buffer (pH 6.5), at 20°C; Helicobacter pylori [Cheng 2005]
- hanging drop vapour diffusion method, enzyme in complex with ADP and shikimate in the absence of Mg2+ using 0.1 M Tris-HCl buffer pH 8.0, 17% PEG 1500 and 0.5-0.7 M LiCl, or enzyme in complex with ADP and Mg2+ in the absence of shikimate using 0.1 M Tris-HCl buffer pH 8.0, 20% PEG 3350 and 0.1 M MgCl2*6H2O; Mycobacterium tuberculosis [Dias 2007]
- hanging-drop vapor diffusion method. 1.8 A crystal structure of shikimate kinase. The crystal structure shows a three-layer alpha/beta fold consisting of a central sheet of five parallel beta-strands flanked by seven alpha-helices. An HpSK-shikimate-PO4 complex is also determined and refined to 2.3 A, revealing induced-fit movement from an open to a closed form on substrate binding; Helicobacter pylori [Cheng 2005]
- hanging-drop vapour-diffusion method. Crystal structure of shikimate kinase complexed with MgADP and shikimate determined at 2.3 A resolution; Mycobacterium tuberculosis [Pereira 2004a]
- heat-stable isozyme AtSK2, X-ray diffraction structure determinaion and analysis at 2.35 A resolution; Arabidopsis thaliana [Fucile 2011]
- in complex with ADP and inhibitor, sitting drop vapor diffusion method, using 20% (w/v) poly(ethyleneglycol) 3350, 0.5 M LiCl, and 100 mM Tris-HCl pH 7.8; Mycobacterium tuberculosis [Blanco 2013]
- in complex with ADP-shikimate and with MgADP-, at 1.93 A and 2.8 A resolution, respectively. Presence of Mg2+ influences the conformation of the shikimate hydroxyl groups and the position of the side chains of some of the residues of the activesite. Presence of Cl- seems to influence the affinity of ADP and its position in the active site and the opening length of the LID domain. Shikimate binding causes a closing of the LID domain and also seems to influence the crystallographic packing; Mycobacterium tuberculosis [Dias 2007]
- in complex with shikimate, microbatch-under-oil method and sitting-drop vapor diffusion method using 0.1 M HEPES pH 7.5, 1.5 M lithium sulfate; Acinetobacter baumannii [Sutton 2015]
- molecular modeling and docking of inhibitors. The active site is rather roomy and deep, forming an L-shape channel on the surface of the protein, and compound 3-methoxy-4-[[2-([2-methoxy-4-[(4-oxo-2-thioxo-1,3-thiazolidin-5-ylidene)methyl]phenoxy]methyl)benzyl]oxy]benzaldehyde prefers the corner area of L-shape channel, while compound 5-bromo-2-(5-[[1-(3,4-dichlorophenyl)-3,5-dioxo-4-pyrazolidinylidene]methyl]-2-furyl)benzoic acid binds the short arm of the channel in the binding interactions; Helicobacter pylori [Han 2007]
- mutant enzyme K15M, sitting-drop vapor diffusion; Dickeya chrysanthemi [Krell 2001]
- sitting drop vapour diffusion method using 0.2 M ammonium sulfate and 30% (w/v) poly(ethylene glycol) monomethyl ether 5000 in 0.1 M MES (pH 6.5) buffer; Mycobacterium tuberculosis [Gan 2006]
- structural model based on structure of Mycobacterium tuberculosis enzyme. Molecular modeling and molecular dynamics simulation. Substrate shikimate binds to a pocket formed by the conserved residues Asp33, Arg57, Gly78 and Gly79, and Arg135; Bacillus anthracis [Pauli 2008]
- vapor-diffusion method using NaCl as precipitant; Dickeya chrysanthemi [Krell 1997]
- wild-type dimeric enzyme, wild-type enzyme in complex with products ADP and shikimate 3-phosphate, enzyme mutant R57A, and enzyme mutant E114A in complex with selective inhibitor NSC162535, hanging drop vapour ddiffusion metho, 50 mg/ml protein in 40 mM Tris-HCl, pH 7.0, containing 100 mM NaCl mixed with an equal volume of reservoir solution and equilibrated against 0.06 ml of reservoir solution, containing 0.2 M Li2SO4, 30% w/v PEG 8000, and 0.1 M sodium acetate, pH 6.5 for the apo-enzyme, or containing 0.1 M HEPES sodium salt, pH 7.5, 0.1 M sodium acetate, 18% w/v PEG 8000, 2% w/v 2-propanol, and 5 mM shikimate and 5 mM MgATP for the product complex enzyme, or containing 0.1 M HEPES sodium salt, pH 8.0, 8% w/v 2-propanol and 18% w/v PEG 4000 for enzyme mutant R57A, or containing 0.1 M HEPES sodium salt, pH 6.7, and 1.2 M potassium sodium tartrate tetrahydrate for the enzyme mutant E114A with inhibitor, X-ray diffraction structure determination and analysis at 1.8 A, 2.3 A, 2.4 A, and 2.53 A resolution, respectively, molecular replacement; Helicobacter pylori [Cheng 2012]
- X-ray crystal structure of shikimate kinase with bound shikimate and adenosine diphosphate determined to a resolution of 2.15 A, sitting drop vapor diffusion method; Mycobacterium tuberculosis [Dhaliwal 2004]

Cloning:
- aroK-endoded shikimate kinase, cloned and overexpressed in soluble form in Escherichia coli; Mycobacterium tuberculosis [Oliveira 2001]
- cloning of aroK encoding shikimate kinase I. AroK protein, i.e. shikimate kinase I and AroL protein, i.e. shikimate kinase II are of comparable length and the homology between them extends the entire length of the two enzymes; Escherichia coli [Whipp 1995]
- expressed in Escherichia coli BL21 (DE3)pLysS cells; Staphylococcus aureus [Favela-Candia 2019]
- expressed in Escherichia coli BL21(DE3) cells; Helicobacter pylori, Mycobacterium tuberculosis, Colwellia psychrerythraea, Escherichia coli [Han 2007, Rajput 2016, Rosado 2013, Nugroho 2016]
- expressed in Escherichia coli BW25113 cells; Escherichia coli [Liu 2014]
- expressed in Escherichia coli JM109 cells; Helicobacter pylori [Cheng 2005]
- expressed in Escherichia coli Rosetta (DE3) cells; Acinetobacter baumannii [Sutton 2015]
- expressed in Escherichia coli strain BL21(DE3); Mycobacterium tuberculosis [Pereira 2007]
- expression of N-termminally His6-tagged wild-type and mutant enzymes in Escherichia coli strain BL21 (DE3); Mycobacterium tuberculosis [Kenyon 2012]
- gene expression patterns of isoforms, AtSK1 and AtSK2 showing a signature of regulatory subfunctionalization; Arabidopsis thaliana [Fucile 2011]
- generation of knockout and antisense strain from Escherichia coli parent strain DH5alpha; Escherichia coli [Chen 2012]
- protein is expressed in Escherichia coli as N-terminal fusion with His6 tag and a TEV-protease cleavage site; Methanocaldococcus jannaschii [Daugherty 2001]
- wild-type and mutant enzyme expressed in Escherichia coli; Dickeya chrysanthemi [Krell 2001]

Purification:
- enzyme aggregate contains 5 activities: EC 1.1.1.25, EC 2.7.1.71, EC 4.2.1.10, EC 4.2.3.4 and EC 2.5.1.19; Schizosaccharomyces pombe [Bode 1983]
- His-Bind agarose resin column chromatography; Colwellia psychrerythraea, Escherichia coli [Nugroho 2016]
- HisTrap column chromatography, and Superdex 75 gel filtration; Acinetobacter baumannii [Sutton 2015]
- immobilized-nickel ion affinity chromatography and Sephacryl S-100 gel filtration; Helicobacter pylori [Han 2007]
- immobilized-nickel ion chromatography and Superdex-75 gel filtration; Helicobacter pylori [Cheng 2005]
- isoenzyme SK1 and SK2; Escherichia coli [de Feyter 1987]
- Ni-NTA column chromatography; Mycobacterium tuberculosis [Rajput 2016]
- Ni-NTA resin column chromatography; Staphylococcus aureus [Favela-Candia 2019]
- partial; Vigna mungo [Koshiba 1979]
- phenyl Sepharose column chromatography and Sephacryl S-100 gel filtration; Mycobacterium tuberculosis [Rosado 2013]
- recombinant N-termminally His6-tagged wild-type and mutant enzymes from Escherichia coli strain BL21 (DE3) by immobilized metal affinity chromatography and dialysis; Mycobacterium tuberculosis [Kenyon 2012]
- shikimate kinase II; Escherichia coli [DeFeyter 1986]

Renaturation:
- the enzyme is fully unfolded in 4 M urea. Approximately 95% of the enzyme activity can be recovered on dilution of the urea from 4 to 0.36 M. Refolding occurs in at least four kinetic phases, the slowest of which corresponds with the regain of shikimate binding and enzyme activity; Dickeya chrysanthemi [Cerasoli 2002]
- when the enzyme is unfolded by incubation in 4 M urea, addition of NaCl or Na2SO4 leads to relatively slow refolding of the enzyme. The refolded enzyme can bind shikimate, though more weakly than the native enzyme. The refolded enzyme does not appear to be capable of binding nucleotides, nor does it possess detectable catalytic activity. The refolding process brought about by addition of salt in the presence of 4 M urea is not associated with any change in the fluorescence of the probe 8-anilino-1-naphthalenesulfonic acid; Dickeya chrysanthemi [Cerasoli 2003]

Application:
- drug development (the enzyme is a target for antimicrobial and anti-paarasite drugs); Mycobacterium tuberculosis [Saidemberg 2011]
- drug development (the enzyme is an attractive drug target); Shigella flexneri [Arora 2010]
- drug development (the enzyme is an attractive drug target as it is vital for the survival of Mycobacterium tuberculosis but absent in mammalian hosts); Mycobacterium tuberculosis [Kumar 2010, Vianna 2012]
- synthesis (the aroK enzyme knockout strain of Escherichia coli is useful for shikimate production); Escherichia coli [Chen 2012]

Names used:
- adenosine triphosphate: shikimate-3-phosphotransferase; Senna obtusifolia [Liu 2015]
- AroK; Acinetobacter baumannii, Mycobacterium tuberculosis, Helicobacter pylori, Escherichia coli, Colwellia psychrerythraea, Staphylococcus aureus [Sutton 2015, Rajput 2016, Prado 2016a, Blanco 2013, Prado 2016b, Liu 2014, Prado 2016c, Gonzalez-Bello 2016, Nugroho 2016, Favela-Candia 2019]
- AroL; Mycobacterium tuberculosis, Escherichia coli [Rosado 2013, Liu 2014]
- AtSK1; Arabidopsis thaliana [Fucile 2011]
- AtSK2; Arabidopsis thaliana [Fucile 2011]
- MtSK; Mycobacterium tuberculosis [Pereira 2004b]
- OsSK1; Oryza sativa [Kasai 2005]
- OsSK2; Oryza sativa [Kasai 2005]
- OsSK3; Oryza sativa [Kasai 2005]
- Rv2539c; Mycobacterium tuberculosis [Pereira 2007]
- shikimate kinase-like 1; Arabidopsis thaliana [Xu 2018]
- SK I; Escherichia coli, Mycobacterium tuberculosis [Pereira 2007]
- SK II; Escherichia coli [Pereira 2007]
- SK1 (isoform); Arabidopsis thaliana [Fucile 2008]
- SK2; Senna obtusifolia [Liu 2015]
- SK2 (isoform); Arabidopsis thaliana [Fucile 2008]
- SKL1; Arabidopsis thaliana [Xu 2018]
- type I shikimate kinase, aroK-encoded; Mycobacterium tuberculosis [Pereira 2007]
- type II shikimate kinase; Mycobacterium tuberculosis [Rosado 2013]

References:
[Oliveira 2001] Oliveira, J.S.; Pinto, C.A.; Basso, L.A.; Santos, D.S. Cloning and Overexpression in Soluble Form of Functional Shikimate Kinase and 5-Enolpyruvylshikimate 3-Phosphate Synthase Enzymes from Mycobacterium tuberculosis (2001), Protein Expr. Purif., 22, 430-435.
[Koshiba 1979] Koshiba, T. Alicyclic acid metabolism in plants. 12. Partial purification and some properties of shikimate kinase from Phaseolus mungo seedlings (1979), Plant Cell Physiol., 20, 803-809.
[de Feyter 1987] de Feyter, R. Shikimate kinases from Escherichia coli K12 (1987), Methods Enzymol., 142, 355-361.
[Bode 1983] Bode, R.; Kunze, G. Purification and isolation of the arom aggregates of Schizosaccharomyces pombe (1983), Z. Allg. Mikrobiol., 23, 289-296.
[Cerasoli 2003] Cerasoli, E.; Kelly, S.M.; Coggins, J.R.; Lapthorn, A.J.; Clarke, D.T.; Price, N.C. Effects of salts on the function and conformational stability of shikimate kinase (2003), Biochim. Biophys. Acta, 1648, 43-54.
[DeFeyter 1986] DeFeyter, R.C.; Pittard, J. Purification and properties of shikimate kinase II from Escherichia coli K-12 (1986), J. Bacteriol., 165, 331-333.
[Gu 2002] Gu, Y.; Reshetnikova, L.; Li, Y.; Wu, Y.; Yan, H.; Singh, S.; Ji, X. Crystal structure of shikimate kinase from Mycobacterium tuberculosis reveals the dynamic role of the LID domain in catalysis (2002), J. Mol. Biol., 319, 779-789.
[Krell 1997] Krell, T.; Coyle, J.E.; Horsburgh, M.J.; Coggins, J.R.; Lapthorn, A.J. Crystallization and preliminary X-ray crystallographic analysis of shikimate kinase from Erwinia chrysanthemi (1997), Acta Crystallogr. Sect. D, 53, 612-614.
[Daugherty 2001] Daugherty, M.; Vonstein, V.; Overbeek, R.; Osterman, A. Archaeal shikimate kinase, a new member of the GHMP-kinase family (2001), J. Bacteriol., 183, 292-300.
[Cerasoli 2002] Cerasoli, E.; Kelly, S.M.; Coggins, J.R.; Boam, D.J.; Clarke, D.T.; Price, N.C. The refolding of type II shikimate kinase from Erwinia chrysanthemi after denaturation in urea (2002), Eur. J. Biochem., 269, 2124-2132.
[Whipp 1995] Whipp, M.J.; Pittard, A.J. A reassessment of the relationship between aroK- and aroL-encoded shikimate kinase enzymes of Escherichia coli (1995), J. Bacteriol., 177, 1627-1629.
[Krell 2001] Krell, T.; Maclean, J.; Boam, D.J.; Cooper, A.; Resmini, M.; Brocklehurst, K.; Kelly, S.M.; Price, N.C.; Lapthorn, A.J.; Coggins, J.R. Biochemical and X-ray crystallographic studies on shikimate kinase: the important structural role of the P-loop lysine (2001), Protein Sci., 10, 1137-1149.
[Pereira 2004a] Pereira, J.H.; de Oliveira, J.S.; Canduri, F.; Dias, M.V.; Palma, M.S.; Basso, L.A.; Santos, D.S.; de Azevedo, W.F., Jr. Structure of shikimate kinase from Mycobacterium tuberculosis reveals the binding of shikimic acid (2004), Acta Crystallogr. Sect. D, 60, 2310-2319.
[Pereira 2004b] Pereira, J.H.; de Oliveira, J.S.; Canduri, F.; Dias, M.V.; Palma, M.S.; Basso, L.A.; de Azevedo, W.F., Jr.; Santos, D.S. Interaction of shikimic acid with shikimate kinase (2004), Biochem. Biophys. Res. Commun., 325, 10-17.
[Dhaliwal 2004] Dhaliwal, B.; Nichols, C.E.; Ren, J.; Lockyer, M.; Charles, I.; Hawkins, A.R.; Stammers, D.K. Crystallographic studies of shikimate binding and induced conformational changes in Mycobacterium tuberculosis shikimate kinase (2004), FEBS Lett., 574, 49-54.
[Cheng 2005] Cheng, W.C.; Chang, Y.N.; Wang, W.C. Structural basis for shikimate-binding specificity of Helicobacter pylori shikimate kinase (2005), J. Bacteriol., 187, 8156-8163.
[Kasai 2005] Kasai, K.; Kanno, T.; Akita, M.; Ikejiri-Kanno, Y.; Wakasa, K.; Tozawa, Y. Identification of three shikimate kinase genes in rice: characterization of their differential expression during panicle development and of the enzymatic activities of the encoded proteins (2005), Planta, 222, 438-447.
[Dias 2007] Dias, M.V.; Faim, L.M.; Vasconcelos, I.B.; Simoes de Oliveira, J.; Basso, L.A.; Santos, D.S.; Filgueira de Azevedo, W.J. Effects of the magnesium and chloride ions and shikimate on the structure of shikimate kinase from Mycobacterium tuberculosis (2007), Acta Crystallogr. Sect. F, F63, 1-6.
[Gan 2006] Gan, J.; Gu, Y.; Li, Y.; Yan, H.; Ji, X. Crystal structure of Mycobacterium tuberculosis shikimate kinase in complex with shikimic acid and an ATP analogue (2006), Biochemistry, 45, 8539-8545.
[Han 2007] Han, C.; Zhang, J.; Chen, L.; Chen, K.; Shen, X.; Jiang, H. Discovery of Helicobacter pylori shikimate kinase inhibitors: bioassay and molecular modeling (2007), Bioorg. Med. Chem., 15, 656-662.
[Pereira 2007] Pereira, J.H.; Vasconcelos, I.B.; Oliveira, J.S.; Caceres, R.A.; de Azevedo, W.F.; Basso, L.A.; Santos, D.S. Shikimate kinase: a potential target for development of novel antitubercular agents (2007), Curr. Drug Targets, 8, 459-468.
[Pauli 2008] Pauli, I.; Caceres, R.A.; de Azevedo, W.F. Molecular modeling and dynamics studies of shikimate kinase from Bacillus anthracis (2008), Bioorg. Med. Chem., 16, 8098-8108.
[Fucile 2008] Fucile, G.; Falconer, S.; Christendat, D. Evolutionary diversification of plant shikimate kinase gene duplicates (2008), PLoS Genet., 4, e1000292.
[Chen 2012] Chen, K.; Dou, J.; Tang, S.; Yang, Y.; Wang, H.; Fang, H.; Zhou, C. Deletion of the aroK gene is essential for high shikimic acid accumulation through the shikimate pathway in E. coli (2012), Biores. Technol., 119, 141-147.
[Kenyon 2012] Kenyon, C.P.; Roth, R.L. The role of the C8 proton of ATP in the catalysis of shikimate kinase and adenylate kinase (2012), BMC Biochem., 13, 15.
[Kumar 2010] Kumar, M.; Verma, S.; Sharma, S.; Srinivasan, A.; Singh, T.P.; Kaur, P. Structure-based in silico design of a high-affinity dipeptide inhibitor for novel protein drug target shikimate kinase of Mycobacterium tuberculosis (2010), Chem. Biol. Drug Des., 76, 277-284.
[Saidemberg 2011] Saidemberg, D.M.; Passarelli, A.W.; Rodrigues, A.V.; Basso, L.A.; Santos, D.S.; Palma, M.S. Shikimate kinase (EC 2.7.1.71) from Mycobacterium tuberculosis: kinetics and structural dynamics of a potential molecular target for drug development (2011), Curr. Med. Chem., 18, 1299-1310.
[Arora 2010] Arora, N.; Banerjee, A.K.; Murty, U.S. In silico characterization of shikimate kinase of Shigella flexneri: a potential drug target (2010), Interdiscip. Sci., 2, 280-290.
[Vianna 2012] Vianna, C.P.; de Azevedo, W.F. Identification of new potential Mycobacterium tuberculosis shikimate kinase inhibitors through molecular docking simulations (2012), J. Mol. Model., 18, 755-764.
[Cheng 2012] Cheng, W.C.; Chen, Y.F.; Wang, H.J.; Hsu, K.C.; Lin, S.C.; Chen, T.J.; Yang, J.M.; Wang, W.C. Structures of Helicobacter pylori shikimate kinase reveal a selective inhibitor-induced-fit mechanism (2012), PLoS ONE, 7, e33481.
[Fucile 2011] Fucile, G.; Garcia, C.; Carlsson, J.; Sunnerhagen, M.; Christendat, D. Structural and biochemical investigation of two Arabidopsis shikimate kinases: the heat-inducible isoform is thermostable (2011), Protein Sci., 20, 1125-1136.
[Sutton 2015] Sutton, K.A.; Breen, J.; MacDonald, U.; Beanan, J.M.; Olson, R.; Russo, T.A.; Schultz, L.W.; Umland, T.C. Structure of shikimate kinase, an in vivo essential metabolic enzyme in the nosocomial pathogen Acinetobacter baumannii, in complex with shikimate (2015), Acta Crystallogr. Sect. D, 71, 1736-1744.
[Liu 2015] Liu, Z.; Zhu, Q.; Li, Y.; Yu, J.; Wang, W.; Tan, R.; Zhou, J.; Liao, H. Isolation and in silico characterization of a shikimate kinase from Cassia obtusifolia (2015), Acta Physiol. Plant., 37, 85.
[Rajput 2016] Rajput, V.S.; Mehra, R.; Kumar, S.; Nargotra, A.; Singh, P.P.; Khan, I.A. Screening of antitubercular compound library identifies novel shikimate kinase inhibitors of Mycobacterium tuberculosis (2016), Appl. Microbiol. Biotechnol., 100, 5415-5426.
[Prado 2016a] Prado, V.; Lence, E.; Vallejo, J.A.; Beceiro, A.; Thompson, P.; Hawkins, A.R.; Gonzalez-Bello, C. Study of the phosphoryl-transfer mechanism of shikimate kinase by NMR spectroscopy (2016), Chemistry, 22, 2758-2768.
[Blanco 2013] Blanco, B.; Prado, V.; Lence, E.; Otero, J.M.; Garcia-Doval, C.; van Raaij, M.J.; Llamas-Saiz, A.L.; Lamb, H.; Hawkins, A.R.; Gonzalez-Bello, C. Mycobacterium tuberculosis shikimate kinase inhibitors: design and simulation studies of the catalytic turnover (2013), J. Am. Chem. Soc., 135, 12366-12376.
[Prado 2016b] Prado, V.; Lence, E.; Maneiro, M.; Vazquez-Ucha, J.C.; Beceiro, A.; Thompson, P.; Hawkins, A.R.; Gonzalez-Bello, C. Targeting the motion of shikimate kinase: development of competitive inhibitors that stabilize an inactive open conformation of the enzyme (2016), J. Med. Chem., 59, 5471-5487.
[Rosado 2013] Rosado, L.A.; Vasconcelos, I.B.; Palma, M.S.; Frappier, V.; Najmanovich, R.J.; Santos, D.S.; Basso, L.A. The mode of action of recombinant Mycobacterium tuberculosis shikimate kinase: kinetics and thermodynamics analyses (2013), PLoS ONE, 8, e61918.
[Liu 2014] Liu, X.; Lin, J.; Hu, H.; Zhou, B.; Zhu, B. Metabolic engineering of Escherichia coli to enhance shikimic acid production from sorbitol (2014), World J. Microbiol. Biotechnol., 30, 2543-2550.
[Prado 2016c] Prado, V.; Lence, E.; Thompson, P.; Hawkins, A.R.; Gonzalez-Bello, C. Freezing the dynamic gap for selectivity motion-based design of inhibitors of the shikimate kinase enzyme (2016), Chemistry, 22, 17988-18000 .
[Gonzalez-Bello 2016] Gonzalez-Bello, C. Inhibition of shikimate kinase and type II dehydroquinase for antibiotic discovery Structure-based design and simulation studies (2016), Curr. Top. Med. Chem., 16, 960-977 .
[Xu 2018] Xu, H.; Zhang, L.; Li, R.; Wang, X.; Liu, S.; Liu, X.; Jing, Y.; Xiao, J. SKL1 is essential for chloroplast development in Arabidopsis (2018), Front. Plant Sci., 9, 179 .
[Nugroho 2016] Nugroho, W.S.; Kim, D.W.; Han, J.C.; Hur, Y.B.; Nam, S.W.; Kim, H.J. Cloning, expression, and characterization of a cold-adapted shikimate kinase from the psychrophilic bacterium Colwellia psychrerythraea 34H (2016), J. Microbiol. Biotechnol., 26, 2087-2097 .
[Favela-Candia 2019] Favela-Candia, A.; Tellez-Valencia, A.; Campos-Almazan, M.; Sierra-Campos, E.; Valdez-Solana, M.; Oria-Hernandez, J.; Castillo-Villanueva, A.; Najera, H.; Avitia-Dominguez, C. Biochemical, kinetic, and computational structural characterization of shikimate kinase from methicillin-resistant Staphylococcus aureus (2019), Mol. Biotechnol., 61, 274-285 .